(R)-pantothenate biosynthesis in Bacillus anthracis

Class: Cofactor biosynthesis

Sub-pathway: (R)-pantoate from 3-methyl-2-oxobutanoate
Step 1 of 2: 3-methyl-2-oxobutanoate hydroxymethyltransferase, gene panB (BA_1562), UniProt Q81ST3, EC 2.1.2.11
  (6R)-5,10-methylene-5,6,7,8-tetrahydrofolate + 3-methyl-2-oxobutanoate + H2O = 2-dehydropantoate + (6S)-5,6,7,8-tetrahydrofolate [RHEA:11824]
  Cofactors: Mg(2+)
  Location: Cytoplasm
  Evidence for the pathway: by sequence model

Sub-pathway: beta-alanine from L-aspartate
Step 1 of 1: Aspartate 1-decarboxylase, gene panD (BA_1564), UniProt Q81ST1, EC 4.1.1.11
  L-aspartate + H(+) = beta-alanine + CO2 [RHEA:19497]
  Cofactors: pyruvate
  Location: Cytoplasm
  Function: Catalyzes the pyruvoyl-dependent decarboxylation of aspartate to produce beta-alanine.
  Evidence for the pathway: by sequence model

Sub-pathway: (R)-pantothenate from (R)-pantoate and beta-alanine
Step 1 of 1: Pantothenate synthetase, gene panC (BA_1563), UniProt Q81ST2, EC 6.3.2.1
  (R)-pantoate + beta-alanine + ATP = (R)-pantothenate + AMP + diphosphate + H(+) [RHEA:10912]
  Location: Cytoplasm
  Evidence for the pathway: by sequence model
